EC 1.15.1.1: superoxide dismutase (BRENDA) (part 20 of 36)
Reaction: 2 superoxide + 2 H+ = O2 + H2O2

Variants:
- Cu,Zn-enzyme disruption mutant, no Cu,Zn-dependent activity, increase in Fe-dependent activity by 30-40%. Under illuminated conditions, 60% reduction of cell survival rate compared to wild type; Cereibacter sphaeroides [Kho 2004]
- chemical modification of the enzyme with linoleic and alpha-linolenic acids using two different methods leads to higher retained enzymatic activity compared with SOD modified by macromolecular substances. Enhanced heat stability, acid and alkali resistance, and anti-pepsin/trypsin ability of the modified SOD are observed and compared to those of the natural enzyme, the apparent oil-water partition coefficient of the modified enzyme is especially increased, overview; Bos taurus [Zhan 2009]
- construction of a fusion protein between the N-terminal domain of superoxide dismutase from Geobacillus thermodenitrificans NG80-2 and superoxide dismutase from Sulfolobus solfataricus. The recombinant protein exhibits improved thermophilicity, higher working temperature, improved thermostability, broader pH stability, and enhanced tolerance to inhibitors and organic media without any alterations in its oligomerization state. The N-terminal domain is a good candidate for improving stability of both mesophilic and thermophilic superoxide dismutase from either bacteria or archaea via simple genetic manipulation; Geobacillus thermodenitrificans [Li 2016a]
- construction of a fusion protein with the N-terminal domain of superoxide dismutase from Geobacillus thermodenitrificans NG80-2. The recombinant protein exhibits improved thermophilicity, higher working temperature, improved thermostability, broader pH stability, and enhanced tolerance to inhibitors and organic media without any alterations in its oligomerization state; Saccharolobus solfataricus [Li 2016a]
- construction of a sodC null mutant strain KEK1, which is not sensitive to a H2O2, 3-morpholinosydnonimine, or paraquat challenge, but is killed by exogenous superoxide generated by the xanthine/xanthine oxidase method. The sodC mutant also exhibits a growth defect in liquid medium compared to the parental strain, which can be complemented in trans. The mutant organism is killed more rapidly than the parental strain in murine macrophage-like cell line RAW 264.7, but killing is eliminated when macrophages are treated with an NADPH oxidase inhibitor, overview; Burkholderia cenocepacia [Keith 2007]
- construction of a zinc-deficient enzyme, structure analysis, the loss of zinc from SOD is potentially important for both the aggregation and zinc-deficient Cu,Zn-SOD hypotheses, and leads to an altered dimer, phenotypes, overview; Homo sapiens [Roberts 2007]
- construction of an enzyme-deletion mutant, the mutant strain is less virulent in mice than the wild-type strain or the complemented strain, overview; Providencia alcalifaciens [Chen 2007]
- construction of mutants of Pseudomonas putida lacking manganese-superoxide dismutase MnSOD, iron-superoxide dismutase FeSOD, or both, phenotypes, overview, the sodA sodB mutant does not grow on components washed from bean root surfaces or glucose in minimal medium, the sodB and sodA sodB mutants are more sensitive than wild-type to oxidative stress generated within the cell by paraquat treatment; Pseudomonas putida [Kim 2000]
- construction of mutants of strain PAO1 lacking manganese-SOD, iron-SOD, or both, the mutants are injected into the hemocoel of Bombyx mori, the virulence decreases in the order: wild-type PAO1, manganese-SOD deficient PAO1, iron-SOD deficient PAO1, and double mutant PAO1, which is avirulent at a dose of 105 cells or less, the virulence of the double mutant can be partially restored by expression of a wild-type enzyme variant, overview; Pseudomonas aeruginosa [Iiyama 2007]
- construction of two mutant strains KO1 and KOS, lacking either sodA-1 or both sodA-1 and sodA-2, through homologous recombination; Bacillus cereus [Wang 2007]
- construction of two mutant strains KO2 and KOS, lacking either sodA-2 or both sodA-1 and sodA-2, through homologous recombination; Bacillus cereus [Wang 2007]
- deletion analysis of the key DNA binding elements in the SOD-1 gene promoter identifies the distal hypoxia response element, but not the peroxisome proliferator response element or nuclear factor-kappaB element, as essential for the suppressive effects of docosahexaenoic acid; Homo sapiens [Tuller 2009]
- engineering of a novel chimera of human Mn-SOD and Vitreoscilla hemoglobin, i.e. MnSOD-VHb, for rapid detoxification of reactive oxygen species, the recombinant bifunctional enzyme possesses MnSOD and peroxidase-like activities. The greater antioxidant capability is possibly due to the close proximity between the active site of MnSOD and the heme moiety of VHb, synergistic functions of SOD and peroxidase, overview; Homo sapiens [Isarankura-Na-Ayudhya 2010]
- enzyme null mutant cell is not sensitive to H2O2, 3-morpholinosydnonimine, or paraquat challenge, but is killed by exogenous superoxide generated by the xanthine/xanthine oxidase method; Burkholderia cenocepacia [Keith 2007]
- generation of a catalytically active truncated (residues 19-240) mutant form of human EC-SOD (hEC-SOD); Homo sapiens [Shrestha 2016]
- hyaluronan levels are increased in the bronchoalveolar lavage fluid after asbestos-induced pulmonary injury, and this response is markedly enhanced in EC-SOD knock-out mice, overview; Mus musculus [Gao 2008]
- naturally occuring exchange of Arg-189 for Lys in the active site of Mn-SOD, sensitivity to lysine-modifying agents; Saccharomyces cerevisiae [Beyer 1991]
- naturally occuring hybrids between Fe-SOD and Mn-SOD, altered metal content; Escherichia coli [Beyer 1991, Cass 1985]
- overexpression of recombinant Cu/Zn-SOD1 in strain L3 does not significantly increase the SOD specific activity, and in some cases, a net reduction of the enzymatic activity occurs, cell phenotypes, overview; Kluyveromyces marxianus [Raimondi 2008]
- phenotype of homozygous LDL-receptor-knockout mice, heterozygous ob/+, and wild-type C57BL6 mice, overview; Mus musculus [Verreth 2007]
- polysialylation of SOD, method development and optimization, overview. Optimal conditions for the cross-linking reaction are the ratio of polysialic acid and SOD of 40:1 with a reaction time of 24 h. Under this condition, the average cross-linking ratio is 3.9 and average molecular weight was 95 kDa derived from the molecular weight of polysialic acid with 16.2 kDa and CuZn-SOD with 32 kDa. The molecular size of the polysialylated enzyme was about 90-100 kDa, enhancement of hydratability of SOD through polysialylation, analysis by atomic force microscopy, overview; Sus scrofa [Wu 2010]
- replacement of all of the nine tyosine residues in each of the four enzyme subunits by 3-fluorotyrosine. Crystal structures of unfluorinated and fluorinated enzyme are nearly superimposable. Ratio kcat/Km decreases from 0.8 per mM and s for wild-type to 0.03 per mM and s for the fluorinated mutant which is in significant part due to 3-fluorotyrosine residues distant from the active-site metal; Homo sapiens [Ren 2006]
- strains with mutations in the enzyme gene SOD2 exhibit increased susceptibility to oxidative stress as well as poor growth at elevated temperature; Cryptococcus neoformans [Giles 2005]
- the enzyme is not significantly modified in light mitochondrial (LMF) fractions by any treatment; Sparus aurata [Zeinali 2015]
- the mutant enzymes lacking the glutamate and lysine residues close to the active site can be a competent superoxide reductase; Ignicoccus hospitalis [Pinto 2015]
- the recombinant SOD is cvalently linked to lecithin, which increases its half-life after administration to humans; Homo sapiens [Suzuki 2008]
- the recombinant pea chloroplastic SOD possesses nearly 6fold higher superoxide dismutase activity and 5fold higher peroxidase activity as compared to commercially available CuZn-superoxide dismutase from Bos taurus. The recombinant protein harbors all the characteristics features of this class of enzyme. The recombinant enzyme is exceptionally stable concerning pH and temperature and maintains its activity upon prolonged storage; Pisum sativum [Tuteja 2015]
- A16V (naturally occuring ala16val polymorphism genotyping, overview); Homo sapiens [McAtee 2010]
- A4V (mutation causing familial amyotrophic lateral scerosis, 30% of wild-type activity, 1.06 atoms of copper and 1.43 atoms of zinc per subunit); Homo sapiens [DiDonato 2003]
- C111S (site-directed mutagenesis, the mutant has 1.07 copper and 1.18 zinc per subunit); Homo sapiens [Roberts 2007]
- C140S (catalytic efficiency similar to wild-type, product inhibition is less than in wild-type); Homo sapiens [Chockalingam 2006]
- C140S/Q143A (catalysis does not follow Michaelis-Menten kinetics, substrate inhibition with KI-value of 0.06 mM); Homo sapiens [Chockalingam 2006]
- construction of a chimeric SOD1 mutant fused to Saccharomyces cerevisiae superoxide dismutase 1 copper chaperone-fusion enzyme, Lys7, the chimeric mutant SOD1-Lys7 shows increased activirty compared to the wild-type SOD1 and SOD1 mutant P143S/P145L; Beauveria bassiana [Xie 2010]
- D124N (site-directed mutagenesis, the mutant has 0.93 copper and 0.03 zinc per subunit); Homo sapiens [Roberts 2007]
- D124N/C111S (site-directed mutagenesis, the mutant has 0.93 copper and 0.03 zinc per subunit); Homo sapiens [Roberts 2007]
- D83S (site-directed mutagenesis, the mutant has 0.93 copper and 0.08 zinc per subunit); Homo sapiens [Roberts 2007]
- D83S/C111S (site-directed mutagenesis, the mutant has 0.93 copper and 0.08 zinc per subunit); Homo sapiens [Roberts 2007]
- D90A (Cu,Zn-SOD, mutant found in familial amyotrophic lateral sclerosis, activity similar compared to native and recombinant wild-type, but enhanced OH- generating activity, mutant is more sensitive to inhibition by copper-chelators); Homo sapiens [Kim 1998]
- D90A (mutant related to amyothrophic lateral sclerosis, improvement of expression by coexpression with yeast copper chaperone); Homo sapiens [Ahl 2004]
- E100G (an amyotrophic lateral sclerosis-associated naturally occuring SOD mutant, misfolding/aggregation mechanism with folding and unfolding kinetics, overview); Homo sapiens [Rumfeldt 2009]
- E12Q (superoxide dismutase activity shows a 29% increase in activity relative to activity of the wild-type enzyme); Archaeoglobus fulgidus [Abreu 2001]
- E12V (superoxide dismutase activity shows a 47% increase in activity relative to activity of the wild-type enzyme); Archaeoglobus fulgidus [Abreu 2001]
- E93A (construction of transgenic mice overexpressing wild-type and mutant SOD1, biochemical changes occur in the hindlimb muscle of young, presymptomatic G93A hSOD1 transgenic mice, cdk5 activity is reduced in hindlimb muscle of 27-day-old G93A hSOD1 transgenic mice by suppression through the mutant E93A enzyme, phenotype, overview, mutant G93A SOD1 also suppresses muscle cdk5 activity in vitro); Homo sapiens [Park 2008]
- F50E/G51E (about 20% of wild-type activity, monomeric); Homo sapiens [Ahl 2004]
- F66A (site-directed mutagenesis, alteration of the active site surrounding, the mutant is 3fold less sensitive to product inhibition compared to the wild-type enzyme); Homo sapiens [Zheng 2007]
- F66L (site-directed mutagenesis, alteration of the active site surrounding, the mutant shows residual product inhibition with formation of a peroxide-inhibited enzyme and increased catalytic activity); Homo sapiens [Zheng 2007]
- G41N (Cu,Zn-SOD, site-directed mutagenesis, analogous to mutant found in familial amyotrophic lateral sclerosis, 47% activity compared to the wild-type); Homo sapiens [Fujii 1995]
- G85R (Cu,Zn-SOD, site-directed mutagenesis, analogous to mutant found in familial amyotrophic lateral sclerosis, 99% activity compared to the wild-type); Homo sapiens [Fujii 1995]
- G85R (an amyotrophic lateral sclerosis-associated naturally occuring SOD mutant, misfolding/aggregation mechanism with folding and unfolding kinetics, overview); Homo sapiens [Rumfeldt 2009]
- G93A (an amyotrophic lateral sclerosis-associated naturally occuring SOD mutant, misfolding/aggregation mechanism with folding and unfolding kinetics, overview); Homo sapiens [Rumfeldt 2009]
- G93A (mutant related to amyothrophic lateral sclerosis, improvement of expression by coexpression with yeast copper chaperone); Homo sapiens [Ahl 2004]
- G93A (naturally occuring mutation, mutant SOD1-induced cytotoxicity protection); Homo sapiens [Zhang 2015]
- G93A (site-directed mutagenesis); Mus musculus [Lukas 2014]
- G93R (an amyotrophic lateral sclerosis-associated naturally occuring SOD mutant, misfolding/aggregation mechanism with folding and unfolding kinetics, overview); Homo sapiens [Rumfeldt 2009]
- generation of a highly thermostable and stress tolerant superoxide dismutase by N-terminal modification and metal incorporation engineering. Recombinant wild-type enzyme SODAp and NTD-fused N-terminal domain ntdSODAp are incorporated with metal cofactors by two ways: the Fe2+- and Mn2+-contained SODs are obtained by in vivo modification (Mn-med SODAp and ntdSODAp) and in vitro reconstitution (Mn-rec SODAp and ntdSODAp), respectively; Aeropyrum pernix [Li 2017]
- H155Q (site-directed mutagenesis, the mutant shows a a slightly lower iron content, reduced heat stability, and a 2fold reduced activity compared to the wild-type enzyme); Saccharolobus solfataricus [Gogliettino 2004]
- H171A site-directed mutagenesis, the mutation changes the metal-binding specificity of the mutant enzyme from Mn to Fe. The alpha-helix content of mutant His171Ala is 59% suggesting that the mutant folds with a reasonable secondary structure. Mutant His171Ala exhibits a 39.6% higher activity than the wild-type. Mutant His171Ala is a Fe-SOD with Zn, Ni,and Fe contents of 180, 77, and 530 ng/mg, respectively. Mutant His171Ala exhibits a specific activity 39.6% higher than that of the wild type enzyme; Thermus thermophilus [Li 2016c]
- H29A site-directed mutagenesis, the mutation changes the metal-binding specificity of the mutant enzyme from Mn to Fe. The alpha-helix content of mutant His29Ala is 66% , suggesting that the mutant folds with a reasonable secondary structure. Mutant His29Ala shows an activity comparable to that of the wild-type. Zn, Ni, and Fe contents of the His29Ala enzyme mutant are 180, 76, and 300 ng/mg, respectively, and the amount of Fe is almost twice that of Zn and fourtimes that of Ni, suggesting that His29Ala mainly is a Fe-SOD. The mutant exhibits a specific activity comparable to that of the wild-type enzyme; Thermus thermophilus [Li 2016c]
- H30A (active site mutant, site-directed mutagenesis, activity, sensitivity to heat and inhibitors unchanged compared to wild-type); Saccharomyces cerevisiae [Borders 1998]
- H43R (Cu,Zn-SOD, site-directed mutagenesis, analogous to mutant found in familial amyotrophic lateral sclerosis, 66% activity compared to the wild-type); Homo sapiens [Fujii 1995]
- H43R (mutation causing familial amyotrophic lateral scerosis, 59% of wild-type activity, 1.4 atoms of copper and 1.11 atoms of zinc per subunit); Homo sapiens [DiDonato 2003]
- H46R (an amyotrophic lateral sclerosis-associated naturally occuring SOD mutant, misfolding/aggregation mechanism with folding and unfolding kinetics, overview); Homo sapiens [Rumfeldt 2009]
- H63C (Cu,Zn-SOD, mutant with exchange of metal-bridging proton-donor His63 for Cys, binds Cu2+, but not Zn2+, 1% remaining activity compared to wild-type); Homo sapiens [Banci 1995]
- H80S/D83S (site-directed mutagenesis, the mutant has 0.93 copper and 0.08 zinc per subunit); Homo sapiens [Roberts 2007]
- H80S/D83S/C6A/C111S (site-directed mutagenesis, the mutant has 1.07 copper and 1.18 zinc per subunit); Homo sapiens [Roberts 2007]
- H84A site-directed mutagenesis, the mutant exhibits a specific activity comparable to that of the wild-type enzyme; Thermus thermophilus [Li 2016c]
- K170R (active site mutant, site-directed mutagenesis, unchanged activity, decreased thermal stability, more stable to 2,4,6-trinotrobenzenesulfonate than the wild-type, completely inactivated by phenylglyoxal); Saccharomyces cerevisiae [Borders 1998]
- N73S (ratio kcat/Km about twofold smaller than in wild-type, product inhibition similar to wild-type); Homo sapiens [Chockalingam 2006]
- N73S/C140S/Q143A (catalytic efficiency much smaller than wild-type, no appreciable product inhibition); Homo sapiens [Chockalingam 2006]
- N73S/Q143A (catalytic efficiency much smaller than wild-type, no appreciable product inhibition); Homo sapiens [Chockalingam 2006]
- P143S/P145L site-directed mutagenesis, gain-of-function, the mutant shows increased activirty compared to the wild-type SOD1; Beauveria bassiana [Xie 2010]
- Q143A (dramatically reduced product inhibition, reduced catalytic activity and efficiency); Homo sapiens [Chockalingam 2006]
- R213G (site-directed mutagenesis, mutant mice with R213G knock-in mutation, a human single nucleotide polymorphism leading to reduced binding EcSOD in peripheral organs, exacerbate the organ damages. Phenotype, overview); Mus musculus [Call 2017]
- structure models of three enzyme mutants His29Ala, His84Ala, and His171Ala, overview; Thermus thermophilus [Li 2016c]
- Y34F (about 12fold decrease in kcat value); Homo sapiens [Ren 2006]
- Y34F (the mutant shows metalcofactor kinetics similar to the human not the Deinococcus radiodurans Mn-SOD, formation of human-like Mn3+SOD and human-like Mn3+SOD-O2 - adduct, overview); Deinococcus radiodurans [Abreu 2008]
- Y34F (unlike wild-type, F- binding is retained at high pH-values. N3- inhibitis Y34F with a 20fold lower KI-value than for wild-type); Escherichia coli [Miller 2005]
- Y41F (site-directed mutagenesis, the mutant shows a a slightly lower iron content and a 17fold reduced activity compared to the wild-type enzyme, the mutant shows an uninterrupted hydrogen bond network); Saccharolobus solfataricus [Gogliettino 2004]
- Y88F (site-directed mutagenesis, substitution of Tyr88 to Phe does not affect the metal specificity of the enzyme); Saccharolobus solfataricus [Yamano 1999a]

Subunits:
- Cu,Zn-SOD exists as 70% dimeric form and 30% monomeric form; Citrus limon [Lin 2002]
- MnSOD molecular modelling of the highly conserved sequence, structure modelling and comparison with MnSODs from other organisms; Danio rerio [Lin 2009a]
- N-terminal amino acid sequence; Deinococcus radiophilus [Yun 2004]
- SOD1 possesses a short amino-terminal extension which could represent, in this heterotrophic dinoflagellate lacking a chloroplast, a putative mitochondrial targeting signal; Crypthecodinium cohnii [Dufernez 2008]
- amino acid sequence comparisons, the swortfish SOD has a higher content of arginine and tyrosine than the corresponding bovine enzyme and appears to dissociate more readily into subunits. The swortfish enzyme has a higher content of arginine and tyrosine, high homology with the other eukaryotic enzymes,and low homology with the Photobacterium leiognuthi enzyme; Xiphias gladius [Zeinali 2015]
- amino-terminal peptide sequence; Perkinsus marinus [Ahmed 2003]
- asymmetric structure of the zinc-deficient enzyme, overview; Homo sapiens [Roberts 2007]
- circular dichroism spectral analysis of the enzyme's secondary structure. The enzyme conserves the beta-barrel structure of the CuZn-SODs in its recombinant form; Pisum sativum [Tuteja 2015]
- cytMnSOD is composed of a leader sequence with 61 amino acid peptide, putative Mn binding sites H111, H159, D244 and H248, two N-glycosylation sites, NHT and NMA, and the MnSOD domain, MSD. mtMnSOD is composed of putative Mn binding sites H49, H97, D181 and H185, two N-glycosylation sites, NHT and NLS, MSD, and a mitochondrial-targeting sequence with 21 aa peptide; Penaeus japonicus [Lin 2009b]
- detection of isoforms with 34500, 36000 and 50000 Da in non-denaturing gels; Phytophthora nicotianae [Blackman 2005]
- enzyme is only active as tetramer or pentamer; Nicotiana sp. [Carter 2000]
- enzyme structural analysis by circular dichroism analysis, recombinnat AhSOD is an intrinsically disorder enzyme, sequence comparisons and three-dimensional model; Amaranthus hypochondriacus [Montero-Moran 2015]
- hEC-SOD is present both as a monomer (33 kDa) and a dimer (66 kDa), enzyme secondary structure determination by circular dichroism, recombinant hEC-SOD purified from Sf9 insect cells is mainly composed of beta-sheet structures; Homo sapiens [Shrestha 2016]
- homology structure modeling of PgCuZnSOD, overview; Cenchrus americanus [Mahanty 2012]
- immunoblot analysis shows isoforms of 25 and 75 kDa with increased expression of the 75 kDa isoform after treatment with corticotrophin; Rattus norvegicus [Raza 2005]
- isoform SOD1 stabilizes and activates calcineurin in rat brain cytosol by 47%; Homo sapiens [Agbas 2007]
- isoform SOD1 stabilizes and activates calcineurin in rat brain cytosol via a nearly 90fold decrease in the KM for p-nitrophenylphosphate. SOD1 prevents the loss of iron and Zn from the active site of calcineurin, possibly by a conformation-dependent interaction. SOD1 also activates human calcineurin by 74%; Bos taurus [Agbas 2007]
- modelling of the three-dimensional structure of SOD monomer, overview; Geobacillus sp. [Zhu 2013]
- peptide mapping by tryptic digest and amino acid sequence determination and analysis, the enzyme does neither contain a Tyr residue nor a carbohydrate chain occupying an N-linkage site -N-I-Y-,overview, homology modeling of Cu/Zn-SOD; Aspergillus niger [Dolashki 2008]
- secondary structure analysis by CD spectroscopy, the enzyme has a high alpha-helical content of 70%, overview; Thermus thermophilus [Liu 2011]
- secondary structure analysis using circular dichroism, overview. At pH 7.0 and 28°C, SodA contains 29% alpha-helix and 16% beta-sheets. The elements of secondary structures are more sensitive to pH than to temperature; Yersinia enterocolitica [Dhar 2013]
- secondary structure analysis using circular dichroism, overview. At pH 7.0 and 28°C, SodB contains 44% alpha-helix and 13% beta-sheets. The elements of secondary structures are more sensitive to pH than to temperature; Yersinia enterocolitica [Dhar 2013]

References:
[Beyer 1991] Beyer, W.; Imlay, J.; Fridovich, I. SODs: varieties and distributions. X-ray crystallography of Mn-SODs and Fe-SODs (1991), Prog. Nucleic Acid Res. Mol. Biol., 40, 221-253.
[Cass 1985] Cass, A.E.G. Superoxide dismutases (1985), Top. Mol. Struct. Biol., 6, 121-156.
[Fujii 1995] Fujii, J.; Myint, T.; Seo, H.G.; Kyanoki, Y.; Ikeda, Y.; Taniguchi, N. Characterization of wild-type and amyotrophic lateral sclerosis-related mutant Cu,Zn-superoxide dismutases overproduced in baculovirus-infected insect cells (1995), J. Neurochem., 64, 1456-1461.
[Kim 1998] Kim, S.M.; Eum, W.S.; Kang, J.H. Expression, purification, and characterization of a familial amyotrophic lateral sclerosis-associated D90A Cu,Zn-superoxide dismutase mutant (1998), Mol. Cells, 8, 478-482.
[Banci 1995] Banci, L.; Bertini, I.; Borsari, M.; Viezzoli, M.S.; Hallewell, R.A. Mutation of the metal-bridging proton-donor His63 residue in human copper, zinc superoxide dismutase. Biochemical and biophysical analysis of the His63-Cys mutant (1995), Eur. J. Biochem., 232, 220-225.
[Lin 2002] Lin, M.W.; Lin, M.T.; Lin, C.T. Copper/zinc-superoxide dismutase from lemon cDNA and enzyme stability (2002), J. Agric. Food Chem., 50, 7264-7270.
[Borders 1998] Borders, C.L., Jr.; Bjerrum, M.J.; Schirmer, M.A.; Oliver, S.G. Characterization of recombinant Saccharomyces cerevisiae manganese-containing superoxide dismutase and its H30A and K170R mutants expressed in Escherichia coli (1998), Biochemistry, 37, 11323-11331.
[Carter 2000] Carter, C.; Thornburg, R.W. Tobacco nectarin I. Purification and characterization as a germin-like, manganese superoxide dismutase implicated in the defense of floral reproductive tissues (2000), J. Biol. Chem., 275, 36726-36733.
[Ahmed 2003] Ahmed, H.; Schott, E.J.; Gauthier, J.D.; Vasta, G.R. Superoxide dismutases from the oyster parasite Perkinsus marinus: purification, biochemical characterization, and development of a plate microassay for activity (2003), Anal. Biochem., 318, 132-141.
[Yun 2004] Yun, Y.S.; Lee, Y.N. Purification and some properties of superoxide dismutase from Deinococcus radiophilus, the UV-resistant bacterium (2004), Extremophiles, 8, 237-242.
[Kho 2004] Kho, D.H.; Yoo, S.B.; Kim, J.S.; Kim, E.J.; Lee, J.K. Characterization of Cu- and Zn-containing superoxide dismutase of Rhodobacter sphaeroides (2004), FEMS Microbiol. Lett., 234, 261-267.
[Ahl 2004] Ahl, I.M.; Lindberg, M.J.; Tibell, L.A.E. Coexpression of yeast copper chaperone (yCCS) and CuZn-superoxide dismutases in Escherichia coli yields protein with high copper contents (2004), Protein Expr. Purif., 37, 311-319.
[Agbas 2007] Agbas, A.; Hui, D.; Wang, X.; Tek, V.; Zaidi, A.; Michaelis, E.K. Activation of brain calcineurin (Cn) by Cu-Zn superoxide dismutase (SOD1) depends on direct SOD1-Cn protein interactions occurring in vitro and in vivo (2007), Biochem. J., 405, 51-59.
[Miller 2005] Miller, A.F.; Sorkin, D.L.; Padmakumar, K. Anion binding properties of reduced and oxidized iron-containing superoxide dismutase reveal no requirement for tyrosine 34 (2005), Biochemistry, 44, 5969-5981.
[Giles 2005] Giles, S.S.; Batinic-Haberle, I.; Perfect, J.R.; Cox, G.M. Cryptococcus neoformans mitochondrial superoxide dismutase: an essential link between antioxidant function and high-temperature growth (2005), Eukaryot. Cell, 4, 46-54.
[Chockalingam 2006] Chockalingam, K.; Luba, J.; Nick, H.S.; Silverman, D.N.; Zhao, H. Engineering and characterization of human manganese superoxide dismutase mutants with high activity and low product inhibition (2006), FEBS J., 273, 4853-4861.
[Keith 2007] Keith, K.E.; Valvano, M.A. Characterization of SodC, a periplasmic superoxide dismutase from Burkholderia cenocepacia (2007), Infect. Immun., 75, 2451-2460.
[Raza 2005] Raza, F.S.; Okamoto, M.; Takemori, H.; Vinson, G.P. Manganese superoxide dismutase activity in the rat adrenal (2005), J. Endocrinol., 184, 77-84.
[DiDonato 2003] DiDonato, M.; Craig, L.; Huff, M.E.; Thayer, M.M.; Cardoso, R.M.F.; Kassmann, C.J.; Lo, T.P.; Bruns, C.K.; Powers,E.T.; Kelly, J.W.; Getzoff, E.D; Tainer, J.A. ALS Mutants o human superoxide dismutase form fibrous aggregates via framework destabilization (2003), J. Mol. Biol., 332, 601-615.
[Ren 2006] Ren, X.; Tu, C.; Bhatt, D.; Perry, J.J.; Tainer, J.A.; Cabelli, D.E.; Silverman, D.N. Kinetic and structural characterization of human manganese superoxide dismutase containing 3-fluorotyrosines (2006), J. Mol. Struct., 790, 168-173.
[Blackman 2005] Blackman, L.M.; Mitchell, H.J.; Hardham, A.R. Characterisation of manganese superoxide dismutase from Phytophthora nicotianae (2005), Mycol. Res., 109, 1171-1183.
[Kim 2000] Kim, Y.C.; Miller, C.D.; Anderson, A.J. Superoxide dismutase activity in Pseudomonas putida affects utilization of sugars and growth on root surfaces (2000), Appl. Environ. Microbiol., 66, 1460-1467.
[Iiyama 2007] Iiyama, K.; Chieda, Y.; Lee, J.M.; Kusakabe, T.; Yasunaga-Aoki, C.; Shimizu, S. Effect of superoxide dismutase gene inactivation on virulence of Pseudomonas aeruginosa PAO1 toward the silkworm, Bombyx mori (2007), Appl. Environ. Microbiol., 73, 1569-1575.
[Gogliettino 2004] Gogliettino, M.A.; Tanfani, F.; Scire, A.; Ursby, T.; Adinolfi, B.S.; Cacciamani, T.; De Vendittis, E. The role of Tyr41 and His155 in the functional properties of superoxide dismutase from the archaeon Sulfolobus solfataricus (2004), Biochemistry, 43, 2199-2208.
[Yamano 1999a] Yamano, S.; Maruyama, T. An azide-insensitive superoxide dismutase from a hyperthermophilic archaeon, Sulfolobus solfataricus (1999), J. Biochem., 125, 186-193.
[Raimondi 2008] Raimondi, S.; Uccelletti, D.; Matteuzzi, D.; Pagnoni, U.M.; Rossi, M.; Palleschi, C. Characterization of the superoxide dismutase SOD1 gene of Kluyveromyces marxianus L3 and improved production of SOD activity (2008), Appl. Microbiol. Biotechnol., 77, 1269-1277.
[Zheng 2007] Zheng, J.; Domsic, J.F.; Cabelli, D.; McKenna, R.; Silverman, D.N. Structural and kinetic study of differences between human and Escherichia coli manganese superoxide dismutases (2007), Biochemistry, 46, 14830-14837.
[Abreu 2008] Abreu, I.A.; Hearn, A.; An, H.; Nick, H.S.; Silverman, D.N.; Cabelli, D.E. The kinetic mechanism of manganese-containing superoxide dismutase from Deinococcus radiodurans: a specialized enzyme for the elimination of high superoxide concentrations (2008), Biochemistry, 47, 2350-2356.
[Park 2008] Park, K.H.; Vincent, I. Presymptomatic biochemical changes in hindlimb muscle of G93A human Cu/Zn superoxide dismutase 1 transgenic mouse model of amyotrophic lateral sclerosis (2008), Biochim. Biophys. Acta, 1782, 462-468.
[Verreth 2007] Verreth, W.; De Keyzer, D.; Davey, P.C.; Geeraert, B.; Mertens, A.; Herregods, M.C.; Smith, G.; Desjardins, F.; Balligand, J.L.; Holvoet, P. Rosuvastatin restores superoxide dismutase expression and inhibits accumulation of oxidized LDL in the aortic arch of obese dyslipidemic mice (2007), Br. J. Pharmacol., 151, 347-355.
[Wang 2007] Wang, Y.; Wang, H.; Yang, C.H.; Wang, Q.; Mei, R. Two distinct manganese-containing superoxide dismutase genes in Bacillus cereus: their physiological characterizations and roles in surviving in wheat rhizosphere (2007), FEMS Microbiol. Lett., 272, 206-213.
[Gao 2008] Gao, F.; Koenitzer, J.R.; Tobolewski, J.M.; Jiang, D.; Liang, J.; Noble, P.W.; Oury, T.D. Extracellular superoxide dismutase inhibits inflammation by preventing oxidative fragmentation of hyaluronan (2008), J. Biol. Chem., 283, 6058-6066.
[Roberts 2007] Roberts, B.R.; Tainer, J.A.; Getzoff, E.D.; Malencik, D.A.; Anderson, S.R.; Bomben, V.C.; Meyers, K.R.; Karplus, P.A.; Beckman, J.S. Structural characterization of zinc-deficient human superoxide dismutase and implications for ALS (2007), J. Mol. Biol., 373, 877-890.
[Suzuki 2008] Suzuki, J.; Broeyer, F.; Cohen, A.; Takebe, M.; Burggraaf, J.; Mizushima, Y. Pharmacokinetics of PC-SOD, a lecithinized recombinant superoxide dismutase, after single- and multiple-dose administration to healthy Japanese and Caucasian volunteers (2008), J. Clin. Pharmacol., 48, 184-192.
[Chen 2007] Chen, X.; Kodama, T.; Iida, T.; Honda, T. Demonstration and characterization of manganese superoxide dismutase of Providencia alcalifaciens (2007), Microbiol. Immunol., 51, 951-961.
[Dufernez 2008] Dufernez, F.; Derelle, E.; Noel, C.; Sanciu, G.; Mantini, C.; Dive, D.; Soyer-Gobillard, M.O.; Capron, M.; Pierce, R.J.; Wintjens, R.; Guillebault, D.; Viscogliosi, E. Molecular characterization of iron-containing superoxide dismutases in the heterotrophic dinoflagellate Crypthecodinium cohnii (2008), Protist, 159, 223-238.
[Dolashki 2008] Dolashki, A.; Abrashev, R.; Stevanovic, S.; Stefanova, L.; Ali, S.A.; Velkova, L.; Hristova, R.; Angelova, M.; Voelter, W.; Devreese, B.; Van Beeumen, J.; Dolashka-Angelova, P. Biochemical properties of Cu/Zn-superoxide dismutase from fungal strain Aspergillus niger 26 (2008), Spectrochim. Acta A. Mol. Biomol. Spectrosc., 71, 975-983.
[Zhan 2009] Zhan, Z.J.; Zhou, Z.G.; Shan, W.G. Preparation and characterization of Cu,Zn-superoxide dismutase covalently modified by polyunsaturated fatty acids (2009), Biochemistry (Moscow), 74, 1266-1269.
[Lin 2009a] Lin, C.T.; Tseng, W.C.; Hsiao, N.W.; Chang, H.H.; Ken, C.F. Characterization, molecular modelling and developmental expression of zebrafish manganese superoxide dismutase (2009), Fish Shellfish Immunol., 27, 318-324.
[Lin 2009b] Lin, Y.C.; Lee, F.F.; Wu, C.L.; Chen, J.C. Molecular cloning and characterization of a cytosolic manganese superoxide dismutase (cytMnSOD) and mitochondrial manganese superoxide dismutase (mtMnSOD) from the kuruma shrimp Marsupenaeus japonicus (2009), Fish Shellfish Immunol., 28, 143-150.
[Rumfeldt 2009] Rumfeldt, J.A.; Lepock, J.R.; Meiering, E.M. Unfolding and folding kinetics of amyotrophic lateral sclerosis-associated mutant Cu,Zn superoxide dismutases (2009), J. Mol. Biol., 385, 278-298.
[Tuller 2009] Tuller, E.R.; Beavers, C.T.; Lou, J.R.; Ihnat, M.A.; Benbrook, D.M.; Ding, W.Q. Docosahexaenoic acid inhibits superoxide dismutase 1 gene transcription in human cancer cells: the involvement of peroxisome proliferator-activated receptor alpha and hypoxia-inducible factor-2alpha signaling (2009), Mol. Pharmacol., 76, 588-595.
[Wu 2010] Wu, J.R.; Lin, Y.; Zheng, Z.Y.; Lin, C.C.; Zhan, X.B.; Shen, Y.Q. Improvement of the CuZn-superoxide dismutase enzyme activity and stability as a therapeutic agent by modification with polysialic acids (2010), Biotechnol. Lett., 32, 1939-1945.
[Xie 2010] Xie, X.; Ying, S.; Feng, M. Characterization of a new Cu/Zn-superoxide dismutase from Beauveria bassiana and two site-directed mutations crucial to its antioxidation activity without chaperon (2010), Enzyme Microb. Technol., 46, 217-222.
[Liu 2011] Liu, J.; Yin, M.; Zhu, H.; Lu, J.; Cui, Z. Purification and characterization of a hyperthermostable Mn-superoxide dismutase from Thermus thermophilus HB27 (2011), Extremophiles, 15, 221-226.
[Isarankura-Na-Ayudhya 2010] Isarankura-Na-Ayudhya, C.; Yainoy, S.; Tantimongcolwat, T.; Buelow, L.; Prachayasittikul, V. Engineering of a novel chimera of superoxide dismutase and Vitreoscilla hemoglobin for rapid detoxification of reactive oxygen species (2010), J. Biosci. Bioeng., 110, 633-637.
[McAtee 2010] McAtee, B.; Yager, J. Manganese superoxide dismutase: Effect of the ala16val polymorphism on protein, activity, and mRNA levels in human breast cancer cell lines and stably transfected mouse embryonic fibroblasts (2010), Mol. Cell. Biochem., 335, 107-118.
[Abreu 2001] Abreu, I.A.; Saraiva, L.M.; Soares, C.M.; Teixeira, M.; Cabelli, D.E. The mechanism of superoxide scavenging by Archaeoglobus fulgidus neelaredoxin (2001), J. Biol. Chem., 276, 38995-39001.
[Mahanty 2012] Mahanty, S.; Kaul, T.; Pandey, P.; Reddy, R.A.; Mallikarjuna, G.; Reddy, C.S.; Sopory, S.K.; Reddy, M.K. Biochemical and molecular analyses of copper-zinc superoxide dismutase from a C4 plant Pennisetum glaucum reveals an adaptive role in response to oxidative stress (2012), Gene, 505, 309-317.
[Dhar 2013] Dhar, M.S.; Gupta, V.; Virdi, J.S. Detection, distribution and characterization of novel superoxide dismutases from Yersinia enterocolitica Biovar 1A (2013), PLoS ONE, 8, e63919.
[Zhu 2013] Zhu, Y.; Wang, G.; Ni, H.; Xiao, A.; Cai, H. Cloning and characterization of a new manganese superoxide dismutase from deep-sea thermophile Geobacillus sp. EPT3 (2013), World J. Microbiol. Biotechnol., 30, 1347-1357.
[Pinto 2015] Pinto, A.F.; Romao, C.V.; Pinto, L.C.; Huber, H.; Saraiva, L.M.; Todorovic, S.; Cabelli, D.; Teixeira, M. Superoxide reduction by a superoxide reductase lacking the highly conserved lysine residue (2015), J. Biol. Inorg. Chem., 20, 155-164.
[Li 2016a] Li, M.; Zhu, L.; Wang, W. Improving the thermostability and stress tolerance of an archaeon hyperthermophilic superoxide dismutase by fusion with a unique N-terminal domain (2016), Springerplus, 5, 241.
[Montero-Moran 2015] Montero-Moran, G.M.; Sampedro, J.G.; Saab-Rincon, G.; Cervantes-Gonzalez, M.A.; Huerta-Ocampo, J.A.; De Leon-Rodriguez, A.; Barba de la Rosa, A.P. Biochemical and molecular characterization of a novel Cu/Zn superoxide dismutase from Amaranthus hypochondriacus L. an intrinsically disordered protein (2015), Appl. Biochem. Biotechnol., 176, 2328-2345 .
[Lukas 2014] Lukas, T.J.; Schiltz, G.E.; Arrat, H.; Scheidt, K.; Siddique, T. Discovery of 1,3,4-oxidiazole scaffold compounds as inhibitors of superoxide dismutase expression (2014), Bioorg. Med. Chem. Lett., 24, 1532-1537 .
[Li 2017] Li, M.; Guo, S.; Li, X.; Wang, Q.; Zhu, L.; Yin, C.; Wang, W. Engineering a highly thermostable and stress tolerant superoxide dismutase by N-terminal modification and metal incorporation (2017), Biotechnol. Bioprocess Eng., 22, 725-733 .
[Tuteja 2015] Tuteja, N.; Mishra, P.; Yadav, S.; Tajrishi, M.; Baral, S.; Sabat, S.C. Heterologous expression and biochemical characterization of a highly active and stable chloroplastic CuZn-superoxide dismutase from Pisum sativum (2015), BMC Biotechnol., 15, 3-3 .
[Call 2017] Call, J.A.; Donet, J.; Martin, K.S.; Sharma, A.K.; Chen, X.; Zhang, J.; Cai, J.; Galarreta, C.A.; Okutsu, M.; Du, Z.; Lira, V.A.; Zhang, M.; Mehrad, B.; Annex, B.H.; Klibanov, A.L.; Bowler, R.P.; Laubach, V.E.; Peirce, S.M.; Yan, Z. Muscle-derived extracellular superoxide dismutase inhibits endothelial activation and protects against multiple organ dysfunction syndrome in mice (2017), Free Radic. Biol. Med., 113, 212-223 .
[Zeinali 2015] Zeinali, F.; Homaei, A.; Kamrani, E. Sources of marine superoxide dismutases characteristics and applications (2015), Int. J. Biol. Macromol., 79, 627-637 .
[Zhang 2015] Zhang, Y.; Zhao, K.T.; Fox, S.G.; Kim, J.; Kirsch, D.R.; Ferrante, R.J.; Morimoto, R.I.; Silverman, R.B. Tertiary amine pyrazolones and their salts as inhibitors of mutant superoxide dismutase 1-dependent protein aggregation for the treatment of amyotrophic lateral sclerosis (2015), J. Med. Chem., 58, 5942-5949 .
[Shrestha 2016] Shrestha, P.; Yun, J.H.; Kim, W.T.; Kim, T.Y.; Lee, W. Cloning, purification, and characterization of recombinant human extracellular superoxide dismutase in SF9 insect cells (2016), Mol. Cells, 39, 242-249 .
[Li 2016c] Li, H.; Feng, Z.; Sun, Y.; Ning, S.; Zhou, W.; Liu, A.; Pan, F.; Zhao, X.; Zhu, H.; Lu, J. Engineering a thermostable iron superoxide dismutase based on manganese superoxide dismutase from Thermus thermophilus (2016), Process Biochem., 51, 39-47 .